Pathway figure: Deletion of glycogen synthase in a ΔfumABC strain restores carbon fluxes without changes in amounts of metabolic enzymes
Paper: Blocks in Tricarboxylic Acid Cycle of Salmonella enterica Cause Global Perturbation of Carbon Storage, Motility, and Host-Pathogen Interaction. Janina Noster, et al. mSphere. 2019 Nov-Dec;4(6):e00796-19. PMC6908425, F4
Possible Homo sapiens genes, matched automatically to the figure's text: GLC1P, MAL, CIT, RPIA, RPE, SDHD, SDHC, REL

Caption: Deletion of glycogen synthase in a ΔfumABC strain restores carbon fluxes without changes in amounts of metabolic enzymes. (A to D) S. Typhimurium ΔfumABC and ΔfumABC ΔglgA strains were grown aerobically in LB broth for 18.5 h at 37°C. Analyses of metabolic enzymes and metabolites were performed as described for , and comparisons of S. Typhimurium ΔfumABC ΔglgA to the ΔfumABC mutant are shown for TCA cycle (A), glycolysis (B), pentose phosphate pathway (C), and glycogen synthesis (D). Data represent means from at least four or three biological replicates for the metabolomics or proteomics analyses, respectively. (E) The concentrations of metabolites glucose-6-phosphate (G6P), fructose-6-phosphate (F6P), and sedoheptulose-7-phosphate (S7P) were determined and normalized to WT (=1). Statistical analyses were performed by Student’s t test, and all data shown have significance differences between the two strains of P < 0.05 or lower: *, P < 0.05; **, P < 0.01; ***, P < 0.001.
